Pathway: pyrroloquinoline quinone biosynthesis
Organism: Methylorubrum populi (strain ATCC BAA-705 / NCIMB 13946 / BJ001) (Methylobacterium populi)

Class: Cofactor biosynthesis

Member: Coenzyme PQQ synthesis protein B, gene pqqB (Mpop_1771), UniProt B1ZIB4
  Function: May be involved in the transport of PQQ or its precursor to the periplasm.
  Evidence for the pathway: by sequence model
Member: PqqA peptide cyclase, gene pqqE (Mpop_1769), UniProt B1ZIB2, EC 1.21.98.4
  [PQQ precursor protein] + S-adenosyl-L-methionine = E-Y cross-linked-[PQQ precursor protein] + 5'-deoxyadenosine + L-methionine + H(+) [RHEA:56836]
  Cofactors: [4Fe-4S] cluster
  Evidence for the pathway: by sequence model
